DTL (denticleless homolog (Drosophila))
Signalling relations curated in SPIKE. Organism: Homo sapiens.

- Member of: CDT2-CUL4A (complex)
- Upstream: MIR215 inhibits (-) DTL by translational regulation [Song 2010, PMID 20433742]
- Upstream: E2F1 activates (+) DTL by transcription regulation [Nakagawa 2008, PMID 18213392]
- Upstream: PCNA activates (+) the regulation of KMT5A by DTL by mrna stability, acting on DTL [Jrgensen 2011, PMID 21220508]
- Upstream: ATM regulates (effect not stated) DTL by phosphorylation [Matsuoka 2007, PMID 17525332]
- Downstream: DTL activates (+) the regulation of CDKN1A by DDB1-CUL4A by physical interaction, acting on CUL4A [Hannah 2009, PMID 19231300]
- Downstream: DTL activates (+) the regulation of CDT1 by DDB1-CUL4A by physical interaction, acting on CUL4A [Jin 2006, PMID 16949367]
- Downstream: DTL inhibits (-) KMT5A by ubiquitination [Abbas 2010, PMID 20932471] [Jrgensen 2011, PMID 21220508]
- Interacts with: GRWD1 (Y2H) [PMID 17145710]; WDR5 (Y2H) [PMID 17145710]; CUL4B (Y2H) [PMID 17145710]; ARFGEF3 (IP) [PMID 17041588]; DDB1 (Y2H) [PMID 17041588, 17145710]; DDB1-CUL4A (IP) [PMID 16949367]